2,4-DB
KEGG compound C14404
Also called: 4-(2,4-Dichlorophenoxy)butyric acid

Properties:
- Formula: C10H10Cl2O3
- Exact mass: 248.0007
- Mol weight: 249.09

Classification:
- Pesticides > Pesticides > Herbicides > Phenoxy herbicides

Cross-references:
- CAS: 94-82-6
- PubChem: 17395404
- ChEBI: 73173
- J-GLOBAL: J3.948I
